Signaling transduction and pathway network of co-expressed lncRNAs and mRNAs in AGPS-silenced U251 cells
Effect of alkylglycerone phosphate synthase on the expression levels of lncRNAs in glioma cells and its functional prediction. Lei Chen, et al. Oncol Lett. 2020 Oct;20(4):66. PMC7436103, F5

Signaling transduction and pathway network of co-expressed lncRNAs and mRNAs in AGPS-silenced U251 cells. (A) Pathway network of co-expressed lncRNAs and mRNAs in AGPS-silenced U251 cells. (B) Global signal transduction network of co-expressed lncRNAs and mRNAs in AGPS-silenced U251 cells. The nodes represent signaling pathways, lncRNAs and mRNAs and the arrows (or edges) represent the interaction/regulation between nodes. Ex, expression; pho, phosphorylation; a, activation; ind(e), indirect effect; b(a), binding/association; ubi, ubiquitination; dep, dephosphorylation; c, compound; s(c), state change; inh, inhibition; lncRNA, long non-coding RNA; AGPS, alkylglycerone phosphate synthase.

Automatic matches of the figure's words to Homo sapiens gene names (unchecked): PSS, MTOR, NEDD4L, ANGPT2, ICAM1, FGF2, NME3, EREG, SHC3, PXN, THBS1, TLN2, DCTPP1, AK4, SPP1, JAM2, IGF1R, EGFR, SDC4, ITGA11, NAMPT, TLR3, CCL2, PANK3, PRKCD, CXCL14, IL1R1, ENPP1, COL1A2, UGDH, PIK3CA, IL1B, FN1, SLC2A1, ETS1, CCR1, PRKAA2, JUN, AKT3, CD44, GYS1, PPP1R3C, CXCL8, CREB5, IQGAP1, GBE1, HSP90B1
